Pathway: NAD(+) biosynthesis
Organism: Methylacidiphilum infernorum (isolate V4) (Methylokorus infernorum (strain V4))

Class: Cofactor biosynthesis

Sub-pathway: deamido-NAD(+) from nicotinate D-ribonucleotide
Step 1 of 1: Probable nicotinate-nucleotide adenylyltransferase, gene nadD (Minf_1361), UniProt B3DVR2, EC 2.7.7.18
  nicotinate beta-D-ribonucleotide + ATP + H(+) = deamido-NAD(+) + diphosphate [RHEA:22860]
  Evidence for the pathway: by sequence model
